# FREM2
Organism: Homo sapiens
Identifier: Q5SZK8
Protein name: FRAS1-related extracellular matrix protein 2

Regulation collected from pathway and interaction resources:
1. FOXP3 (Forkhead box protein P3) regulates transcription of FREM2 [HTRIdb; PMID 20554955]
2. TFAP2C (Transcription factor AP-2 gamma) induces transcription of FREM2 [ENCODE-distal, IntAct, PAZAR, DoRothEA confidence A; PMID 24835590]

Intercellular roles and location: adhesion, cell surface, ecm, extracellular, intracellular, matrix adhesion, plasma membrane, plasma membrane transmembrane, transmembrane, transmembrane predicted